Organism: Homo sapiens
Assembly: Heterodimer

Components:
1. ATF4 (Cyclic AMP-dependent transcription factor ATF-4, UniProt P18848), 1 copy
2. DDIT3 (DNA damage-inducible transcript 3 protein, UniProt P35638), 1 copy

hu.MAP: huMAP3_10600.1
Evidence: physical interaction evidence used in manual assertion (ECO:0000353); intact:EBI-26585933
References: PMID 23661758, PMID 28186491, PMID 28566324

Complex: bZIP transcription factor complex, ATF4-DDIT3
Complex Portal accession: CPX-6543
Also called: ATF4-CHOP transcription factor complex

Transcription factor complex which binds to a specific DNA consensus sequence to regulate transcription. The DNA recognition sequence depends on the composition of the bZIP dimer with the complex either binding to the preferred region of one of the partners or to a novel bZIP cognate site. ATF4 acts both as a regulator of normal cellular processes and also coordinates the general retrograde response to stress, acting downstream of the integrated stress response signaling pathways to decrease global translation.

Properties: Dimerization is mediated by the basic leucine-zipper (bZIP) 60-80 amino acid domain, consisting of a highly conserved DNA binding basic region and a more diversified leucine zipper dimerization region. The latter domain adopts an alpha helical structure where leucine, or leucine-like, side chains line up on the same side of the helix and interact with the alpha helix of the leucine zipper of the other family member to enable dimer formation. DNA binding specificity appears to be linked to low-affinity binding sites which guide transcription factors to their cognate target sites.

Gene Ontology: nucleus (GO:0005634); regulation of transcription by RNA polymerase II (GO:0006357); RNA polymerase II transcription regulatory region sequence-specific DNA binding (GO:0000977); DNA-binding transcription factor activity, RNA polymerase II-specific (GO:0000981); RNA polymerase II transcription regulator complex (GO:0090575); integrated stress response signaling (GO:0140467)